Regulated entity: TRIM49B
Type: protein
Organism: Homo sapiens
Identifier: A6NDI0
Protein name: Putative tripartite motif-containing protein 49B

Curated causal relations that act on it:
- Ub:E2 (complex: E2 conjugating enzyme, Ubiquitin) up-regulates the activity of TRIM49B by ubiquitination.
  Evidence (PMID 34199813; Homo sapiens): The ubiquitination process is mediated sequentially by three classes of enzymes consisting of a Ub-activating enzyme E1, a Ub-conjugating enzyme E2, and a Ub ligase E3. Ub is first activated by E1 in an adenosine 5′-triphosphate (ATP)-dependent manner t